A KEGG ortholog group

Functional classification:
  KEGG Orthology (KO) > Brite Hierarchies > Protein families: genetic information processing > Messenger RNA biogenesis
  KEGG Orthology (KO) > Brite Hierarchies > Protein families: genetic information processing > Spliceosome
  Messenger RNA biogenesis > Eukaryotic type > mRNA surveillance and transport factors > Factors involved in mRNA localization > Trans-acting binding proteins
  Spliceosome > Other splicing related proteins > Spliceosome associated proteins (SAPs) > RNA binding proteins (RBPs)

The ortholog described above: insulin-like growth factor 2 mRNA-binding protein 3
KEGG ortholog K13197
Symbol: IGF2BP3

Genes in model organisms:
  Homo sapiens (human): IGF2BP3
  Mus musculus (house mouse): Igf2bp3
  Rattus norvegicus (rat): Igf2bp3
  Danio rerio (zebrafish): igf2bp3

Cross-references:
  GO: 0003730 0048027

References:
  Liao B et al. The RNA-binding protein IMP-3 is a translational activator of insulin-like growth factor II leader-3 mRNA during proliferation of human K562 leukemia cells. J Biol Chem 280:18517-24 (2005) doi:10.1074/jbc.M500270200
